Organism: Chelativorans sp. (strain BNC1)

Sub-pathway: XMP from xanthine
Step 1 of 1: Xanthine-guanine phosphoribosyltransferase, gene gpt (Meso_1335), UniProt Q11IP4, EC 2.4.2.-, 2.4.2.22
  guanine + 5-phospho-alpha-D-ribose 1-diphosphate => GMP + diphosphate [RHEA:25424]
  xanthine + 5-phospho-alpha-D-ribose 1-diphosphate => XMP + diphosphate [RHEA:10800]
  hypoxanthine + 5-phospho-alpha-D-ribose 1-diphosphate => IMP + diphosphate [RHEA:17973]
  Cofactors: Mg(2+)
  Location: Cell inner membrane; Peripheral membrane protein
  Function: Purine salvage pathway enzyme that catalyzes the transfer of the ribosyl-5-phosphate group from 5-phospho-alpha-D-ribose 1-diphosphate (PRPP) to the N9 position of the 6-oxopurines guanine and xanthine to form the corresponding ribonucleotides GMP (guanosine 5'-monophosphate) and XMP (xanthosine 5'-monophosphate), with the release of PPi. To a lesser extent, also acts on hypoxanthine.
  Evidence for the pathway: by sequence model

Pathway: XMP biosynthesis via salvage pathway (purine metabolism) in Chelativorans sp. (strain BNC1).
